eif1axb (ZFIN:ZDB-GENE-030131-1319)
GO-CAM causal activity model. Organism: Danio rerio.

Annotated activities:
- eif1axb acts causally upstream of or within regulation of miRNA processing [PMID 26018492]
- eif1axb acts causally upstream of or within regulation of hemoglobin biosynthetic process [PMID 26018492]
- eif1axb acts causally upstream of or within erythrocyte maturation [PMID 26018492]
- eif1axb has protein binding; input ago2 [PMID 26018492]